Type: synthetic organic

Targets:
1. epidermal growth factor receptor [EGFR] (inhibitor, inhibition; pIC50 8.5; human; PMID 15199094)
2. erb-b2 receptor tyrosine kinase 2 [ERBB2] (inhibitor, inhibition; pIC50 5.5; human; PMID 15199094)

Ligand: falnidamol